Type: complex
Organism: Homo sapiens

Targets:
1. [this complex] up-regulates the activity of RNF170 by binding. PMID 21610068
2. [this complex] destabilizes ITPR1 by binding. PMID 19240031
3. [this complex] destabilizes ITPR2 by binding. PMID 19240031

Regulator: Erlin
Identifier: SIGNOR-C532
Members: ERLIN1, ERLIN2